Btn1a1 (MGI:MGI:103118)
GO-CAM causal activity model. Organism: Mus musculus.

Annotated activities:
- Btn1a1 has protein binding; input Xdh [physical interaction: PMID 8541302]